Automatic matches of the figure's words to Homo sapiens gene names (unchecked): IGFBP3, BMP6, MTHFR, CAT, MAP2, MMP9, APOB, VEGFA, TGFBR2, KDR, TGFBR3, TNFSF11, TF, CR2, ANXA2, APRT, VEGFC, MMP2

Paper: PMC7581770
Pathway figure: Systems analysis of avascular necrosis of femoral head using integrative data analysis and literature mining delineates pathways associated with disease
